Chorismate biosynthesis in Shewanella frigidimarina (strain NCIMB 400)

Class: Metabolic intermediate biosynthesis

Sub-pathway: chorismate from D-erythrose 4-phosphate and phosphoenolpyruvate
Step 2 of 7: 3-dehydroquinate synthase, gene aroB (Sfri_0376), UniProt Q088S6, EC 4.2.3.4
  7-phospho-2-dehydro-3-deoxy-D-arabino-heptonate = 3-dehydroquinate + phosphate [RHEA:21968]
  Cofactors: Co(2+), Zn(2+), NAD(+)
  Location: Cytoplasm
  Function: Catalyzes the conversion of 3-deoxy-D-arabino-heptulosonate 7-phosphate (DAHP) to dehydroquinate (DHQ).
  Evidence for the pathway: by sequence model
Step 3 of 7: 3-dehydroquinate dehydratase, gene aroQ (Sfri_3593), UniProt Q07X44, EC 4.2.1.10
  3-dehydroquinate = 3-dehydroshikimate + H2O [RHEA:21096]
  Function: Catalyzes a trans-dehydration via an enolate intermediate.
  Evidence for the pathway: by sequence model
Step 4 of 7: Shikimate dehydrogenase (NADP(+)), gene aroE (Sfri_0034), UniProt Q08A18, EC 1.1.1.25
  shikimate + NADP(+) = 3-dehydroshikimate + NADPH + H(+) [RHEA:17737]
  Evidence for the pathway: by sequence model
Step 5 of 7: Shikimate kinase, gene aroK (Sfri_0375), UniProt Q088S7, EC 2.7.1.71
  shikimate + ATP = 3-phosphoshikimate + ADP + H(+) [RHEA:13121]
  Cofactors: Mg(2+)
  Location: Cytoplasm
  Evidence for the pathway: by sequence model
Step 6 of 7: 3-phosphoshikimate 1-carboxyvinyltransferase, gene aroA (Sfri_2125), UniProt Q081U4, EC 2.5.1.19
  3-phosphoshikimate + phosphoenolpyruvate => 5-O-(1-carboxyvinyl)-3-phosphoshikimate + phosphate [RHEA:21256]
  Location: Cytoplasm
  Evidence for the pathway: by sequence model
Step 7 of 7: Chorismate synthase, gene aroC (Sfri_2667), UniProt Q07ZQ7, EC 4.2.3.5
  5-O-(1-carboxyvinyl)-3-phosphoshikimate = chorismate + phosphate [RHEA:21020]
  Cofactors: FMNH2
  Function: Catalyzes the anti-1,4-elimination of the C-3 phosphate and the C-6 proR hydrogen from 5-enolpyruvylshikimate-3-phosphate (EPSP) to yield chorismate, which is the branch point compound that serves as the starting substrate for the three terminal pathways of aromatic amino acid biosynthesis. This reaction introduces a second double bond into the aromatic ring system.
  Evidence for the pathway: by sequence model
